Equation: aldehydo-D-ribose 5-phosphate = D-ribulose 5-phosphate
Left side:
- aldehydo-D-ribose 5-phosphate [aldehydo-D-ribose 5-phosphate(2−)]: CHEBI:58273; formula C5H9O8P, charge -2; SMILES O=C[C@H](O)[C@H](O)[C@H](O)COP(=O)([O-])[O-]
Right side:
- D-ribulose 5-phosphate [D-ribulose 5-phosphate(2−)]: CHEBI:58121; formula C5H9O8P, charge -2; SMILES O=C(CO)[C@H](O)[C@H](O)COP(=O)([O-])[O-]
Reaction SMILES (left to right): O=C[C@H](O)[C@H](O)[C@H](O)COP(=O)([O-])[O-]>>O=C(CO)[C@H](O)[C@H](O)COP(=O)([O-])[O-]
Status: approved, chemically balanced.

Enzymes curated in Swiss-Prot (475 proteins, 467 organisms):
- Arabidopsis thaliana (Mouse-ear cress): RPI1 (Q9C998); RPI4 (Q9FI13); RPI3 (Q9S726); RPI2 (Q9ZU38; experimental; PMID:19744161)
- Escherichia coli (strain K12): rpiA (P0A7Z0; experimental; PMID:1104357, PMID:12517338); rpiB (P37351; experimental; PMID:1104357, PMID:18640127)
- Homo sapiens (Human): RPIA (P49247; physiological direction left-to-right and right-to-left; experimental; PMID:14988808)
- Listeria innocua serovar 6a (strain ATCC BAA-680 / CLIP 11262): rpiA (Q92D46; by sequence model); rpiB (Q92EU5; experimental; PMID:22773791)
- Mus musculus (Mouse): Rpia (P47968; experimental; PMID:7758956)
- Mycobacterium tuberculosis (strain ATCC 25618 / H37Rv): rpiB (P9WKD7; experimental; PMID:14687575, PMID:18640127)
- Pyrococcus horikoshii (strain ATCC 700860 / DSM 12428 / JCM 9974 / NBRC 100139 / OT-3): rpiA (O50083; experimental; PMID:12057201)
- Acidithiobacillus ferrooxidans (strain ATCC 23270 / DSM 14882 / CIP 104768 / NCIMB 8455) (Ferrobacillus ferrooxidans (strain ATCC 23270)): rpiA (B7J5S6; by sequence model)
- Acidithiobacillus ferrooxidans (strain ATCC 53993 / BNL-5-31) (Leptospirillum ferrooxidans (ATCC 53993)): rpiA (B5ENJ5; by sequence model)
- Acinetobacter baumannii (strain AB0057): rpiA (B7I936; by sequence model)
- Acinetobacter baumannii (strain AB307-0294): rpiA (B7H207; by sequence model)
- Acinetobacter baumannii (strain ACICU): rpiA (B2I2V7; by sequence model)
- Acinetobacter baumannii (strain ATCC 17978 / DSM 105126 / CIP 53.77 / LMG 1025 / NCDC KC755 / 5377): rpiA (A3M5Z8; by sequence model)
- Acinetobacter baumannii (strain AYE): rpiA (B0V681; by sequence model)
- Acinetobacter baumannii (strain SDF): rpiA (B0VQK6; by sequence model)
- Acinetobacter baylyi (strain ATCC 33305 / BD413 / ADP1): rpiA (Q6FCI6; by sequence model)
- Actinobacillus pleuropneumoniae serotype 3 (strain JL03): rpiA (B0BR42; by sequence model)
- Actinobacillus pleuropneumoniae serotype 5b (strain L20): rpiA (A3N2A1; by sequence model)
- Actinobacillus pleuropneumoniae serotype 7 (strain AP76): rpiA (B3H285; by sequence model)
- Actinobacillus succinogenes (strain ATCC 55618 / DSM 22257 / CCUG 43843 / 130Z): rpiA (A6VQH4; by sequence model)
- Aeromonas hydrophila subsp. hydrophila (strain ATCC 7966 / DSM 30187 / BCRC 13018 / CCUG 14551 / JCM 1027 / KCTC 2358 / NCIMB 9240 / NCTC 8049): rpiA (A0KLT5; by sequence model)
- Aeromonas salmonicida (strain A449): rpiA (A4SLF3; by sequence model)
- Aeropyrum pernix (strain ATCC 700893 / DSM 11879 / JCM 9820 / NBRC 100138 / K1): rpiA (Q9YEA9; by sequence model)
- Afipia carboxidovorans (strain ATCC 49405 / DSM 1227 / KCTC 32145 / OM5) (Oligotropha carboxidovorans): rpiA (B6JE08; by sequence model)
- Agrobacterium fabrum (strain C58 / ATCC 33970) (Agrobacterium tumefaciens (strain C58)): rpiA (Q8UEZ0; by sequence model)
- Albidiferax ferrireducens (strain ATCC BAA-621 / DSM 15236 / T118) (Rhodoferax ferrireducens): rpiA (Q21WC3; by sequence model)
- Alcanivorax borkumensis (strain ATCC 700651 / DSM 11573 / NCIMB 13689 / SK2): rpiA (Q0VL94; by sequence model)
- Aliivibrio fischeri (strain ATCC 700601 / ES114) (Vibrio fischeri): rpiA (Q5E2Z6; by sequence model)
- Aliivibrio fischeri (strain MJ11) (Vibrio fischeri): rpiA (B5FAI8; by sequence model)
- Aliivibrio salmonicida (strain LFI1238) (Vibrio salmonicida (strain LFI1238)): rpiA (B6EKP6; by sequence model)
- Alkalilimnicola ehrlichii (strain ATCC BAA-1101 / DSM 17681 / MLHE-1): rpiA (Q0ACJ4; by sequence model)
- Archaeoglobus fulgidus (strain ATCC 49558 / DSM 4304 / JCM 9628 / NBRC 100126 / VC-16): rpiA (O29319; by sequence model)
- Aromatoleum aromaticum (strain DSM 19018 / LMG 30748 / EbN1) (Azoarcus sp. (strain EbN1)): rpiA (Q5P7L9; by sequence model)
- Azoarcus olearius: rpiA (A1K9D7; by sequence model)
- Bacillus anthracis: rpiA (Q81PL1; by sequence model)
- Bacillus cereus (strain ATCC 10987 / NRS 248): rpiA (Q736S8; by sequence model)
- Bacillus cereus (strain ATCC 14579 / DSM 31 / CCUG 7414 / JCM 2152 / NBRC 15305 / NCIMB 9373 / NCTC 2599 / NRRL B-3711): rpiA (Q81CG8; by sequence model)
- Bacillus cereus (strain ZK / E33L): rpiA (Q63AF7; by sequence model)
- Bacillus mycoides (strain KBAB4) (Bacillus weihenstephanensis): rpiA (A9VID8; by sequence model)
- Bacillus thuringiensis subsp. konkukian (strain 97-27): rpiA (Q6HHU6; by sequence model)
- Bartonella bacilliformis (strain ATCC 35685 / KC583 / Herrer 020/F12,63): rpiA (A1USF7; by sequence model)
- Bartonella henselae (strain ATCC 49882 / DSM 28221 / CCUG 30454 / Houston 1) (Rochalimaea henselae): rpiA (Q6G3V6; by sequence model)
- Bartonella quintana (strain Toulouse) (Rochalimaea quintana): rpiA (Q6FZP1; by sequence model)
- Baumannia cicadellinicola subsp. Homalodisca coagulata: rpiA (Q1LSJ4; by sequence model)
- Bifidobacterium adolescentis (strain ATCC 15703 / DSM 20083 / NCTC 11814 / E194a): rpiA (A1A0A9; by sequence model)
- Bifidobacterium longum (strain DJO10A): rpiA (B3DQF7; by sequence model)
- Bifidobacterium longum (strain NCC 2705): rpiA (Q8G3X9; by sequence model)
- Bifidobacterium longum subsp. infantis (strain ATCC 15697 / DSM 20088 / JCM 1222 / NCTC 11817 / S12): rpiA (B7GN96; by sequence model)
- Blochmanniella floridana: rpiA (Q7VRG1; by sequence model)
- Blochmanniella pennsylvanica (strain BPEN): rpiA (Q493E8; by sequence model)
- Bordetella avium (strain 197N): rpiA (Q2KYQ1; by sequence model)
- Bordetella bronchiseptica (strain ATCC BAA-588 / NCTC 13252 / RB50) (Alcaligenes bronchisepticus): rpiA (Q7WH03; by sequence model)
- Bordetella parapertussis (strain 12822 / ATCC BAA-587 / NCTC 13253): rpiA (Q7W9Q5; by sequence model)
- Bordetella pertussis (strain Tohama I / ATCC BAA-589 / NCTC 13251): rpiA (Q7VWC1; by sequence model)
- Bordetella petrii (strain ATCC BAA-461 / DSM 12804 / CCUG 43448 / CIP 107267 / Se-1111R): rpiA (A9IJV4; by sequence model)
- Borrelia hermsii (strain HS1 / DAH): rpiA (B2S100; by sequence model)
- Borreliella afzelii (strain PKo) (Borrelia afzelii): rpiA (Q0SMJ6; by sequence model)
- Borreliella burgdorferi (strain ATCC 35210 / DSM 4680 / CIP 102532 / B31) (Borrelia burgdorferi): rpiA (O51601; by sequence model)
- Borreliella burgdorferi (strain ZS7) (Borrelia burgdorferi): rpiA (B7J2L2; by sequence model)
- Bos taurus (Bovine): RPIA (Q3T186)
- Bradyrhizobium diazoefficiens (strain JCM 10833 / BCRC 13528 / IAM 13628 / NBRC 14792 / USDA 110): rpiA (Q89NS9; by sequence model)
- Brucella melitensis biotype 1 (strain ATCC 23456 / CCUG 17765 / NCTC 10094 / 16M): rpiA (Q8YH30; by sequence model)
- Brucella suis biovar 1 (strain 1330): rpiA (Q8G0S7; by sequence model)
- Buchnera aphidicola subsp. Acyrthosiphon pisum (strain 5A): rpiA (B8D9J2; by sequence model)
- Buchnera aphidicola subsp. Acyrthosiphon pisum (strain APS) (Acyrthosiphon pisum symbiotic bacterium): rpiA (P57489; by sequence model)
- Buchnera aphidicola subsp. Acyrthosiphon pisum (strain Tuc7): rpiA (B8D7U4; by sequence model)
- Buchnera aphidicola subsp. Baizongia pistaciae (strain Bp): rpiA (Q89AD5; by sequence model)
- Buchnera aphidicola subsp. Schizaphis graminum (strain Sg): rpiA (Q8K9E2; by sequence model)
- Burkholderia ambifaria (strain ATCC BAA-244 / DSM 16087 / CCUG 44356 / LMG 19182 / AMMD) (Burkholderia cepacia (strain AMMD)): rpiA (Q0BFR5; by sequence model)
- Burkholderia ambifaria (strain MC40-6): rpiA (B1YPI1; by sequence model)
- Burkholderia cenocepacia (strain ATCC BAA-245 / DSM 16553 / LMG 16656 / NCTC 13227 / J2315 / CF5610) (Burkholderia cepacia (strain J2315)): rpiA (B4E852; by sequence model)
- Burkholderia cenocepacia (strain HI2424): rpiA (A0K724; by sequence model)
- Burkholderia lata (strain ATCC 17760 / DSM 23089 / LMG 22485 / NCIMB 9086 / R18194 / 383): rpiA (Q39GY0; by sequence model)
- Burkholderia mallei (strain ATCC 23344): rpiA (Q62K38; by sequence model)
- Burkholderia mallei (strain NCTC 10229): rpiA (A2S2I6; by sequence model)
- Burkholderia mallei (strain NCTC 10247): rpiA (A3MJY8; by sequence model)
- Burkholderia mallei (strain SAVP1): rpiA (A1V4B2; by sequence model)
- Burkholderia orbicola (strain AU 1054): rpiA (Q1BWM9; by sequence model)
- Burkholderia orbicola (strain MC0-3): rpiA (B1K0R9; by sequence model)
- Burkholderia pseudomallei (strain 1106a): rpiA (A3NUR6; by sequence model)
- Burkholderia pseudomallei (strain 1710b): rpiA (Q3JST3; by sequence model)
- Burkholderia pseudomallei (strain 668): rpiA (A3N919; by sequence model)
- Burkholderia pseudomallei (strain K96243): rpiA (Q63TU6; by sequence model)
- Burkholderia vietnamiensis (strain G4 / LMG 22486) (Burkholderia cepacia (strain R1808)): rpiA (A4JE17; by sequence model)
- Caenorhabditis elegans: rpia-1 (P41994)
- Candida albicans (strain SC5314 / ATCC MYA-2876) (Yeast): RKI1 (Q5AJ92; by similarity)
- Candida glabrata (strain ATCC 2001 / BCRC 20586 / JCM 3761 / NBRC 0622 / NRRL Y-65 / CBS 138) (Yeast) (Nakaseomyces glabratus): RKI1 (Q6FLF8)
- Caulobacter sp. (strain K31): rpiA (B0T734; by sequence model)
- Caulobacter vibrioides (strain ATCC 19089 / CIP 103742 / CB 15) (Caulobacter crescentus): rpiA (Q9A5Z4; by sequence model)
- Caulobacter vibrioides (strain NA1000 / CB15N) (Caulobacter crescentus): rpiA (B8GYT0; by sequence model)
- Cereibacter sphaeroides (strain ATCC 17023 / DSM 158 / JCM 6121 / CCUG 31486 / LMG 2827 / NBRC 12203 / NCIMB 8253 / ATH 2.4.1.) (Rhodobacter sphaeroides): rpiA (Q3J101; by sequence model)
- Cereibacter sphaeroides (strain ATCC 17025 / ATH 2.4.3) (Rhodobacter sphaeroides): rpiA (A4WQX2; by sequence model)
- Cereibacter sphaeroides (strain ATCC 17029 / ATH 2.4.9) (Rhodobacter sphaeroides): rpiA (A3PL91; by sequence model)
- Cereibacter sphaeroides (strain KD131 / KCTC 12085) (Rhodobacter sphaeroides): rpiA (B9KKA1; by sequence model)
- Chlamydia abortus (strain DSM 27085 / S26/3) (Chlamydophila abortus): rpiA (Q5L5N7; by sequence model)
- Chlamydia caviae (strain ATCC VR-813 / DSM 19441 / 03DC25 / GPIC) (Chlamydophila caviae): rpiA (Q822P7; by sequence model)
- Chlamydia felis (strain Fe/C-56) (Chlamydophila felis): rpiA (Q254Z5; by sequence model)
- Chlamydia muridarum (strain MoPn / Nigg): rpiA (Q9PKI0; by sequence model)
- Chlamydia pneumoniae (Chlamydophila pneumoniae): rpiA (Q9Z942; by sequence model)
- Chlamydia trachomatis serovar A (strain ATCC VR-571B / DSM 19440 / HAR-13): rpiA (Q3KME9; by sequence model)
- Chlamydia trachomatis serovar D (strain ATCC VR-885 / DSM 19411 / UW-3/Cx): rpiA (O84215; by sequence model)
- Chlamydia trachomatis serovar L2 (strain ATCC VR-902B / DSM 19102 / 434/Bu): rpiA (B0B9W3; by sequence model)
- Chlamydia trachomatis serovar L2b (strain UCH-1/proctitis): rpiA (B0BBJ3; by sequence model)
- Chloroflexus aggregans (strain MD-66 / DSM 9485): rpiA (B8G2V0; by sequence model)
- Chloroflexus aurantiacus (strain ATCC 29364 / DSM 637 / Y-400-fl): rpiA (B9LCG3; by sequence model)
- Chloroflexus aurantiacus (strain ATCC 29366 / DSM 635 / J-10-fl): rpiA (A9WIA0; by sequence model)
- Chromobacterium violaceum (strain ATCC 12472 / DSM 30191 / JCM 1249 / CCUG 213 / NBRC 12614 / NCIMB 9131 / NCTC 9757 / MK): rpiA (Q7NYL4; by sequence model)
- Colwellia psychrerythraea (strain 34H / ATCC BAA-681) (Vibrio psychroerythus): rpiA (Q485H8; by sequence model)
- Coxiella burnetii (strain CbuG_Q212) (Coxiella burnetii (strain Q212)): rpiA (B6J3K5; by sequence model)
- Coxiella burnetii (strain CbuK_Q154) (Coxiella burnetii (strain Q154)): rpiA (B6J4C4; by sequence model)
- Coxiella burnetii (strain Dugway 5J108-111): rpiA (A9KBD3; by sequence model)
- Coxiella burnetii (strain RSA 331 / Henzerling II): rpiA (A9NBF7; by sequence model)
- Coxiella burnetii (strain RSA 493 / Nine Mile phase I): rpiA (Q83FB4; by sequence model)
- Cryptococcus deneoformans (strain B-3501A) (Cryptococcus neoformans var. neoformans serotype D): RKI1 (P0CR19)
- Cryptococcus deneoformans (strain JEC21 / ATCC MYA-565) (Cryptococcus neoformans var. neoformans serotype D): RKI1 (P0CR18)
- Cupriavidus necator (strain ATCC 17699 / DSM 428 / KCTC 22496 / NCIMB 10442 / H16 / Stanier 337) (Ralstonia eutropha): rpiA (Q0K980; by sequence model)
- Cupriavidus pinatubonensis (strain JMP 134 / LMG 1197) (Cupriavidus necator (strain JMP 134)): rpiA (Q46ZK1; by sequence model)
- Cupriavidus taiwanensis (strain DSM 17343 / BCRC 17206 / CCUG 44338 / CIP 107171 / LMG 19424 / R1) (Ralstonia taiwanensis (strain LMG 19424)): rpiA (B3R1I3; by sequence model)
- Cyanothece sp. (strain PCC 7425 / ATCC 29141): rpiA (B8HN58; by sequence model)
- Debaryomyces hansenii (strain ATCC 36239 / CBS 767 / BCRC 21394 / JCM 1990 / NBRC 0083 / IGC 2968) (Yeast) (Torulaspora hansenii): RKI1 (Q6BYI4)
- Deinococcus radiodurans (strain ATCC 13939 / DSM 20539 / JCM 16871 / CCUG 27074 / LMG 4051 / NBRC 15346 / NCIMB 9279 / VKM B-1422 / R1): rpiA (Q9RW24; by sequence model)
- Desulfatibacillum aliphaticivorans: rpiA (B8FL28; by sequence model)
- Dichelobacter nodosus (strain VCS1703A): rpiA (A5EVM0; by sequence model)
- Dictyostelium discoideum (Social amoeba): rpiA (Q551C2)
- Dinoroseobacter shibae (strain DSM 16493 / NCIMB 14021 / DFL 12): rpiA (A8LIN0; by sequence model)
- Edwardsiella ictaluri (strain 93-146): rpiA (O52398; by sequence model)
- Enterobacter cloacae: rpiA (Q8RLY6; by sequence model)
- Enterococcus faecalis (strain ATCC 700802 / V583): rpiA (Q839H2; by sequence model)
- Eremothecium gossypii (strain ATCC 10895 / CBS 109.51 / FGSC 9923 / NRRL Y-1056) (Yeast) (Ashbya gossypii): RKI1 (Q75CJ6)
- Erwinia tasmaniensis (strain DSM 17950 / CFBP 7177 / CIP 109463 / NCPPB 4357 / Et1/99): rpiA (B2VF17; by sequence model)
- Escherichia coli (strain 55989 / EAEC): rpiA (B7LFH2; by sequence model)
- Escherichia coli (strain ATCC 8739 / DSM 1576 / NBRC 3972 / NCIMB 8545 / WDCM 00012 / Crooks): rpiA (B1IT89; by sequence model)
- Escherichia coli (strain K12 / DH10B): rpiA (B1XEJ9; by sequence model)
- Escherichia coli (strain K12 / MC4100 / BW2952): rpiA (C5A0I5; by sequence model)
- Escherichia coli (strain SE11): rpiA (B6I746; by sequence model)
- Escherichia coli (strain SMS-3-5 / SECEC): rpiA (B1LDB5; by sequence model)
- Escherichia coli O127:H6 (strain E2348/69 / EPEC): rpiA (B7UHW1; by sequence model)
- Escherichia coli O139:H28 (strain E24377A / ETEC): rpiA (A7ZR23; by sequence model)
- Escherichia coli O157:H7: rpiA (P0A7Z2; by sequence model)
- Escherichia coli O157:H7 (strain EC4115 / EHEC): rpiA (B5YQA8; by sequence model)
- Escherichia coli O17:K52:H18 (strain UMN026 / ExPEC): rpiA (B7N7F6; by sequence model)
- Escherichia coli O1:K1 / APEC: rpiA (A1AFA2; by sequence model)
- Escherichia coli O45:K1 (strain S88 / ExPEC): rpiA (B7MM99; by sequence model)
- Escherichia coli O6:H1 (strain CFT073 / ATCC 700928 / UPEC): rpiA (P0A7Z1; by sequence model)
- Escherichia coli O6:K15:H31 (strain 536 / UPEC): rpiA (Q0TDT9; by sequence model)
- Escherichia coli O7:K1 (strain IAI39 / ExPEC): rpiA (B7NHX4; by sequence model)
- Escherichia coli O8 (strain IAI1): rpiA (B7LYT1; by sequence model)
- Escherichia coli O81 (strain ED1a): rpiA (B7MZL0; by sequence model)
- Escherichia coli O9:H4 (strain HS): rpiA (A8A454; by sequence model)
- Escherichia fergusonii (strain ATCC 35469 / DSM 13698 / CCUG 18766 / IAM 14443 / JCM 21226 / LMG 7866 / NBRC 102419 / NCTC 12128 / CDC 0568-73): rpiA (B7LPC8; by sequence model)
- Exiguobacterium artemiae (strain DSM 17290 / CCUG 55495 / CIP 109462 / JCM 13490 / 255-15) (Exiguobacterium sibiricum): rpiA (B1YEE3; by sequence model)
- Francisella philomiragia subsp. philomiragia (strain ATCC 25017 / CCUG 19701 / FSC 153 / O#319-036): rpiA (B0TY81; by sequence model)
- Francisella tularensis subsp. holarctica (strain FTNF002-00 / FTA): rpiA (A7NBA0; by sequence model)
- Francisella tularensis subsp. holarctica (strain LVS): rpiA (Q2A467; by sequence model)
- Francisella tularensis subsp. mediasiatica (strain FSC147): rpiA (B2SG83; by sequence model)
- Francisella tularensis subsp. novicida (strain ATCC 15482 / CCUG 33449 / U112): rpiA (A0Q756; by sequence model)
- Francisella tularensis subsp. tularensis (strain FSC 198): rpiA (Q14H27; by sequence model)
- Francisella tularensis subsp. tularensis (strain SCHU S4 / Schu 4): rpiA (Q5NFM5; by sequence model)
- Francisella tularensis subsp. tularensis (strain WY96-3418): rpiA (A4IYN5; by sequence model)
- Fructilactobacillus sanfranciscensis (strain ATCC 27651 / DSM 20451 / JCM 5668 / CCUG 30143 / KCTC 3205 / NCIMB 702811 / NRRL B-3934 / L-12) (Lactobacillus sanfranciscensis): rbsK/rbiA (P83534; by similarity)
- Gillisella ampelina (strain ATCC BAA-846 / DSM 112012 / S4) (Agrobacterium vitis): rpiA (B9JW57; by sequence model)
- Glaesserella parasuis serovar 5 (strain SH0165) (Haemophilus parasuis): rpiA (B8F5R1; by sequence model)
- Gloeobacter violaceus (strain ATCC 29082 / PCC 7421): rpiA (Q7NPM5; by sequence model)
- Gloeothece citriformis (strain PCC 7424) (Cyanothece sp. (strain PCC 7424)): rpiA (B7KIR2; by sequence model)
- Gluconobacter oxydans (strain 621H) (Gluconobacter suboxydans): rpiA (Q5FQ98; by sequence model)
- Haemophilus ducreyi (strain 35000HP / ATCC 700724): rpiA (Q7VP95; by sequence model)
- Haemophilus influenzae (strain 86-028NP): rpiA (Q4QN79; by sequence model)
- Haemophilus influenzae (strain ATCC 51907 / DSM 11121 / KW20 / Rd): rpiA (P44725; by sequence model)
- Haemophilus influenzae (strain PittEE): rpiA (A5UA25; by sequence model)
- Haemophilus influenzae (strain PittGG): rpiA (A5UGX5; by sequence model)
- Hahella chejuensis (strain KCTC 2396): rpiA (Q2SN31; by sequence model)
- Haloarcula marismortui (strain ATCC 43049 / DSM 3752 / JCM 8966 / VKM B-1809) (Halobacterium marismortui): rpiA (Q5UZD7; by sequence model)
- Halobacterium salinarum (strain ATCC 29341 / DSM 671 / R1): rpiA (B0R7H0; by sequence model)
- Halobacterium salinarum (strain ATCC 700922 / JCM 11081 / NRC-1) (Halobacterium halobium): rpiA (Q9HN33; by sequence model)
- Haloquadratum walsbyi (strain DSM 16790 / HBSQ001): rpiA (Q18E67; by sequence model)
- Halorubrum lacusprofundi (strain ATCC 49239 / DSM 5036 / JCM 8891 / ACAM 34): rpiA (B9LU09; by sequence model)
- Herminiimonas arsenicoxydans: rpiA (A4G433; by sequence model)
- Histophilus somni (strain 129Pt) (Haemophilus somnus): rpiA (Q0I101; by sequence model)
- Histophilus somni (strain 2336) (Haemophilus somnus): rpiA (B0URT3; by sequence model)
- Hydrogenovibrio crunogenus (strain DSM 25203 / XCL-2) (Thiomicrospira crunogena): rpiA (Q31FB3; by sequence model)
- Idiomarina loihiensis (strain ATCC BAA-735 / DSM 15497 / L2-TR): rpiA (Q5QVB3; by sequence model)
- Jannaschia sp. (strain CCS1): rpiA (Q28MH0; by sequence model)
- Janthinobacterium sp. (strain Marseille) (Minibacterium massiliensis): rpiA (A6T0F1; by sequence model)
- Klebsiella pneumoniae subsp. pneumoniae (strain ATCC 700721 / MGH 78578): rpiA (A6TDS5; by sequence model)
- Klebsiella variicola (strain 342) (Klebsiella pneumoniae): rpiA (B5XUC4; by sequence model)
- Kluyveromyces lactis (strain ATCC 8585 / CBS 2359 / DSM 70799 / NBRC 1267 / NRRL Y-1140 / WM37) (Yeast) (Candida sphaerica): RKI1 (Q6CTD5)
- Korarchaeum cryptofilum (strain OPF8): rpiA (B1L7D5; by sequence model)
- Lacticaseibacillus paracasei (strain ATCC 334 / BCRC 17002 / CCUG 31169 / CIP 107868 / KCTC 3260 / NRRL B-441) (Lactobacillus paracasei): rpiA (Q034H8; by sequence model)
- Lactiplantibacillus plantarum (strain ATCC BAA-793 / NCIMB 8826 / WCFS1) (Lactobacillus plantarum): rpiA (Q88YY5; by sequence model)
- Lactobacillus acidophilus (strain ATCC 700396 / NCK56 / N2 / NCFM): rpiA (Q5FLF6; by sequence model)
- Lactobacillus delbrueckii subsp. bulgaricus (strain ATCC 11842 / DSM 20081 / BCRC 10696 / JCM 1002 / NBRC 13953 / NCIMB 11778 / NCTC 12712 / WDCM 00102 / Lb 14): rpiA (Q1GBA8; by sequence model)
- Lactobacillus delbrueckii subsp. bulgaricus (strain ATCC BAA-365 / Lb-18): rpiA (Q04BQ8; by sequence model)
- Lactobacillus gasseri (strain ATCC 33323 / DSM 20243 / BCRC 14619 / CIP 102991 / JCM 1131 / KCTC 3163 / NCIMB 11718 / NCTC 13722 / AM63): rpiA (Q045B8; by sequence model)
- Lactobacillus helveticus (strain DPC 4571): rpiA (A8YU42; by sequence model)
- Lactobacillus johnsonii (strain CNCM I-12250 / La1 / NCC 533): rpiA (Q74KF3; by sequence model)
- Lactococcus lactis subsp. cremoris (strain MG1363): rpiA (A2RP28; by sequence model)
- Lactococcus lactis subsp. cremoris (strain SK11): rpiA (Q02VQ6; by sequence model)
- Lactococcus lactis subsp. lactis (strain IL1403) (Streptococcus lactis): rpiA (Q9CDI7; by sequence model)
- Laribacter hongkongensis (strain HLHK9): rpiA (C1D560; by sequence model)
- Legionella pneumophila (strain Corby): rpiA (A5I9R2; by sequence model)
- Legionella pneumophila (strain Lens): rpiA (Q5X0C7; by sequence model)
- Legionella pneumophila (strain Paris): rpiA (Q5X8Y4; by sequence model)
- Legionella pneumophila subsp. pneumophila (strain Philadelphia 1 / ATCC 33152 / DSM 7513): rpiA (Q5ZZB7; by sequence model)
- Leptothrix cholodnii (strain ATCC 51168 / LMG 8142 / SP-6) (Leptothrix discophora (strain SP-6)): rpiA (B1Y3C2; by sequence model)
- Levilactobacillus brevis (strain ATCC 367 / BCRC 12310 / CIP 105137 / JCM 1170 / LMG 11437 / NCIMB 947 / NCTC 947) (Lactobacillus brevis): rpiA (Q03SV2; by sequence model)
- Limosilactobacillus reuteri (strain DSM 20016) (Lactobacillus reuteri): rpiA (A5VI94; by sequence model)
- Limosilactobacillus reuteri subsp. reuteri (strain JCM 1112) (Lactobacillus reuteri): rpiA (B2G5S0; by sequence model)
- Listeria monocytogenes serotype 4b (strain CLIP80459): rpiA (C1L1P6; by sequence model)
- Listeria monocytogenes serotype 4b (strain F2365): rpiA (Q721J0; by sequence model)
- Listeria monocytogenes serovar 1/2a (strain ATCC BAA-679 / EGD-e): rpiA (Q8Y8D3; by sequence model)
- Lodderomyces elongisporus (strain ATCC 11503 / CBS 2605 / JCM 1781 / NBRC 1676 / NRRL YB-4239) (Yeast) (Saccharomyces elongisporus): RKI1 (A5DXV6)
- Mannheimia succiniciproducens (strain KCTC 0769BP / MBEL55E): rpiA (Q65RQ9; by sequence model)
- Maricaulis maris (strain MCS10) (Caulobacter maris): rpiA (Q0AR22; by sequence model)
- Marinobacter nauticus (strain ATCC 700491 / DSM 11845 / VT8) (Marinobacter aquaeolei): rpiA (A1U689; by sequence model)
- Marinomonas sp. (strain MWYL1): rpiA (A6W2V3; by sequence model)
- Mesorhizobium japonicum (strain LMG 29417 / CECT 9101 / MAFF 303099) (Mesorhizobium loti (strain MAFF 303099)): rpiA (Q98ML9; by sequence model)
- Methanocaldococcus jannaschii (strain ATCC 43067 / DSM 2661 / JAL-1 / JCM 10045 / NBRC 100440) (Methanococcus jannaschii): rpiA (Q58998; by sequence model)
- Methanococcus aeolicus (strain ATCC BAA-1280 / DSM 17508 / OCM 812 / Nankai-3): rpiA (A6UUZ8; by sequence model)
- Methanococcus maripaludis (strain C5 / ATCC BAA-1333): rpiA (A4FWY7; by sequence model)
- Methanococcus maripaludis (strain C6 / ATCC BAA-1332): rpiA (A9AAC4; by sequence model)
- Methanococcus maripaludis (strain C7 / ATCC BAA-1331): rpiA (A6VGC9; by sequence model)
- Methanococcus maripaludis (strain DSM 14266 / JCM 13030 / NBRC 101832 / S2 / LL): rpiA (Q6LY04; by sequence model)
- Methanococcus vannielii (strain ATCC 35089 / DSM 1224 / JCM 13029 / OCM 148 / SB): rpiA (A6UPJ0; by sequence model)
- Methanoregula boonei (strain DSM 21154 / JCM 14090 / 6A8): rpiA (A7I6S5; by sequence model)

Enzyme classification: EC 5.3.1.6, ribose-5-phosphate isomerase
Gene Ontology function: GO:0004751 ribose-5-phosphate isomerase activity
Cross-references: KEGG R01056; EcoCyc RIB5PISOM-RXN; MetaCyc RIB5PISOM-RXN
Rhea entry RHEA:14657. (part 1 of 2)
